# Lateral root, root

Organism: Zea mays
Source: GreenCells
Tissue: root

Published markers (1):
- Zm00001d046492: elm2; PCMDB
